trappc11 (ZFIN:ZDB-GENE-030131-1723)
GO-CAM causal activity model. Organism: Danio rerio.

Annotated activities:
- trappc11 acts causally upstream of or within lipid homeostasis [PMID 28027591]
- trappc11 acts causally upstream of or within retina development in camera-type eye [PMID 15716491]
- trappc11 acts causally upstream of or within liver development [PMID 21538441]
- trappc11 acts causally upstream of or within Golgi organization [PMID 26912795]
- trappc11 acts causally upstream of or within regulation of response to endoplasmic reticulum stress [PMID 28027591]
- trappc11 acts causally upstream of or within protein secretion [PMID 26912795]
- trappc11 acts causally upstream of or within protein N-linked glycosylation [PMID 26912795]